Regulated entity: PAPOLA
Type: protein
Organism: Homo sapiens
Identifier: P51003
Protein name: Poly(A) polymerase alpha

Curated causal relations that act on it:
- FIP1L1 (Pre-mRNA 3'-end-processing factor FIP1) up-regulates PAPOLA by binding.
  Evidence (PMID 14749727; Homo sapiens): Recombinant hfip1 is sufficient to stimulate the in vitro polyadenylation activity of pap in a u-rich element-dependent manner. hfip1, cpsf160 and pap form a ternary complex in vitro, suggesting that hfip1 and cpsf160 act together in poly(a) site recognition and in cooperative recruitment of pap to the rna.
- CDK1 (Cyclin-dependent kinase 1) up-regulates the activity of PAPOLA by phosphorylation at Ser558 (GSSQGRNsPAPAVTA), Ser545 (PTSATKTsPLNSSGS), Ser537 (DNSMSVPsPTSATKT).
  Evidence (PMID 34048556; Mus musculus, oocyte): Once an oocyte resumes meiosis, activated CDK1 and ERK1/2 cooperatively mediate the phosphorylation of three serine residues of PAPalpha, 537, 545 and 558, thereby leading to increased activity.
- ERK1/2 (protein family: MAPK3, MAPK1) up-regulates the activity of PAPOLA by phosphorylation at Ser545 (PTSATKTsPLNSSGS), Ser537 (DNSMSVPsPTSATKT), Ser558 (GSSQGRNsPAPAVTA).
  Evidence (PMID 34048556; Mus musculus, oocyte): Once an oocyte resumes meiosis, activated CDK1 and ERK1/2 cooperatively mediate the phosphorylation of three serine residues of PAPalpha, 537, 545 and 558, thereby leading to increased activity.
- CPSF complex (complex: CPSF4, CPSF1, FIP1L1, CPSF2, CPSF3) up-regulates the activity of PAPOLA by relocalization.
  Evidence (PMID 14749727; Homo sapiens): Recombinant hfip1 is sufficient to stimulate the in vitro polyadenylation activity of pap in a u-rich element-dependent manner. hfip1, cpsf160 and pap form a ternary complex in vitro, suggesting that hfip1 and cpsf160 act together in poly(a) site recognition and in cooperative recruitment of pap to the rna.
- AHCYL1 (S-adenosylhomocysteine hydrolase-like protein 1) down-regulates the activity of PAPOLA by binding.
  Evidence (PMID 19224921; Homo sapiens, HEK-293 cell): Inositol 1,4,5-triphosphate receptor-binding protein released with inositol 1,4,5-triphosphate (IRBIT) associates with components of the mRNA 3' processing machinery in a phosphorylation-dependent manner and inhibits polyadenylation In addition to CPSF, IRBIT interacted in vitro with poly(A) polymerase (PAP), which is the enzyme recruited by CPSF to elongate the poly(A) tail, and inhibited PAP activity in a phosphorylation-dependent manner.
- AHCYL2 (S-adenosylhomocysteine hydrolase-like protein 2) down-regulates the activity of PAPOLA by binding.
  Evidence (PMID 19224921; Homo sapiens, HEK-293 cell): Inositol 1,4,5-triphosphate receptor-binding protein released with inositol 1,4,5-triphosphate (IRBIT) associates with components of the mRNA 3' processing machinery in a phosphorylation-dependent manner and inhibits polyadenylation In addition to CPSF, IRBIT interacted in vitro with poly(A) polymerase (PAP), which is the enzyme recruited by CPSF to elongate the poly(A) tail, and inhibited PAP activity in a phosphorylation-dependent manner.